Reaction: dTDP-L-oleandrose + Avermectin A2a monosaccharide <-> dTDP + Avermectin A2a (SABIO-RK)
Pathways: Biosynthesis of 12-, 14- and 16-membered macrolides
KEGG Reaction: R06487